Organism: Bacillus velezensis (strain DSM 23117 / BGSC 10A6 / LMG 26770 / FZB42) (Bacillus amyloliquefaciens subsp. plantarum)

Sub-pathway: L-tryptophan from chorismate
Step 2 of 5: Anthranilate phosphoribosyltransferase, gene trpD (RBAM_020830), UniProt A7Z619, EC 2.4.2.18
  N-(5-phospho-beta-D-ribosyl)anthranilate + diphosphate = 5-phospho-alpha-D-ribose 1-diphosphate + anthranilate [RHEA:11768]
  Cofactors: Mg(2+)
  Function: Catalyzes the transfer of the phosphoribosyl group of 5-phosphorylribose-1-pyrophosphate (PRPP) to anthranilate to yield N-(5'-phosphoribosyl)-anthranilate (PRA).
  Evidence for the pathway: by sequence model
Step 3 of 5: N-(5'-phosphoribosyl)anthranilate isomerase, gene trpF (RBAM_020810), UniProt A7Z617, EC 5.3.1.24
  N-(5-phospho-beta-D-ribosyl)anthranilate = 1-(2-carboxyphenylamino)-1-deoxy-D-ribulose 5-phosphate [RHEA:21540]
  Evidence for the pathway: by sequence model
Step 4 of 5: Indole-3-glycerol phosphate synthase, gene trpC (RBAM_020820), UniProt A7Z618, EC 4.1.1.48
  1-(2-carboxyphenylamino)-1-deoxy-D-ribulose 5-phosphate + H(+) = (1S,2R)-1-C-(indol-3-yl)glycerol 3-phosphate + CO2 + H2O [RHEA:23476]
  Evidence for the pathway: by sequence model
Step 5 of 5: Tryptophan synthase alpha chain, gene trpA (RBAM_020790), UniProt A7Z615, EC 4.2.1.20
  (1S,2R)-1-C-(indol-3-yl)glycerol 3-phosphate + L-serine = D-glyceraldehyde 3-phosphate + L-tryptophan + H2O [RHEA:10532]
  Function: The alpha subunit is responsible for the aldol cleavage of indoleglycerol phosphate to indole and glyceraldehyde 3-phosphate.
  Evidence for the pathway: by sequence model
Step 5 of 5: Tryptophan synthase beta chain, gene trpB (RBAM_020800), UniProt A7Z616, EC 4.2.1.20
  (1S,2R)-1-C-(indol-3-yl)glycerol 3-phosphate + L-serine = D-glyceraldehyde 3-phosphate + L-tryptophan + H2O [RHEA:10532]
  Cofactors: pyridoxal 5'-phosphate
  Function: The beta subunit is responsible for the synthesis of L-tryptophan from indole and L-serine.
  Evidence for the pathway: by sequence model

Pathway: L-tryptophan biosynthesis (amino-acid biosynthesis) in Bacillus velezensis (strain DSM 23117 / BGSC 10A6 / LMG 26770 / FZB42) (Bacillus amyloliquefaciens subsp. plantarum).
